Pathway figure: Pharmacomechanical coupling of smooth muscle relaxation via the nitric oxide (NO) pathway
Paper: Pharmacological insights into Arthrospira platensis (Oscillatoriaceae): Ethnopharmacology, mechanisms, and therapeutic potential in smooth muscle disorders. Anderson Fellyp Avelino Diniz, et al. Front Pharmacol. 2025;16(NA). PMC12611896, F8

Caption: Pharmacomechanical coupling of smooth muscle relaxation via the nitric oxide (NO) pathway. (1) Endothelial nitric oxide synthase (eNOS) catalyzes the oxidation of L-arginine (L- Arg), forming L-citrulline (L-Cit) and NO, in endothelial cells in response to a stimulus by ACh, for example. (2) NO can directly activate calcium-activated potassium (KCa) channels, promoting hyperpolarization and smooth muscle relaxation without requiring downstream signaling. (3) Alternatively, NO diffuses into smooth muscle cells and activates soluble guanylyl cyclase (sGC), (4) which catalyzes the conversion of GTP to cyclic GMP (cGMP). (5) cGMP activates protein kinase G (PKG), which phosphorylates: (6) Kv channels, enhancing K+ efflux and membrane hyperpolarization; (7) CaV channels, reducing calcium influx; (8) PMCA and (9) NCX, reducing [Ca2+](c); (10) MLCK, inhibiting contraction; (11) SERCA, enhancing calcium storage; and (12) IP3 receptors (IP3R), (13) thereby inhibiting calcium release from the sarcoplasmic reticulum and (14) promoting smooth muscle relaxation
